Equation: Ni-sirohydrochlorin + 2 H(+) = sirohydrochlorin + Ni(2+)
Participants:
- Ni-sirohydrochlorin [nickel-sirohydrochlorin(8−)]: CHEBI:136841; formula C42H36N4NiO16, charge -8; SMILES C[C@@]1(CC(=O)[O-])C2=CC3=[N+]4C(=Cc5c(CC(=O)[O-])c(CCC(=O)[O-])c6n5[Ni-2]45N2C(=CC2=[N+]5C(=C6)C(CCC(=O)[O-])=C2CC(=O)[O-])[C@H]1CCC(=O)[O-])[C@@](C)(CC(=O)[O-])[C@@H]3CCC(=O)[O-]
- 2 x H(+) [hydron]: CHEBI:15378; formula H, charge 1; SMILES [H+]
- sirohydrochlorin [sirohydrochlorin(8−)]: CHEBI:58351; formula C42H38N4O16, charge -8; SMILES C[C@@]1(CC(=O)[O-])c2cc3[nH]c(cc4nc(cc5[nH]c(cc(n2)[C@H]1CCC(=O)[O-])[C@@](C)(CC(=O)[O-])[C@@H]5CCC(=O)[O-])C(CC(=O)[O-])=C4CCC(=O)[O-])c(CCC(=O)[O-])c3CC(=O)[O-]
- Ni(2+) [nickel(2+)]: CHEBI:49786; formula Ni, charge 2; SMILES [Ni+2]
Reaction SMILES (left to right): C[C@@]1(CC(=O)[O-])C2=CC3=C(CC(=O)[O-])C(CCC(=O)[O-])=C4/C=C5/C(CCC(=O)[O-])=C(CC(=O)[O-])C6=[N+]5[Ni-2]5(N34)N3/C(=C\6)[C@@H](CCC(=O)[O-])[C@](C)(CC(=O)[O-])/C3=C/C(=[N+]25)[C@H]1CCC(=O)[O-].[H+].[H+]>>C[C@@]1(CC(=O)[O-])/C2=C/C3=C(CC(=O)[O-])C(CCC(=O)[O-])=C(/C=C4\N=C(/C=C5\N/C(=C\C(=N2)[C@H]1CCC(=O)[O-])[C@@](C)(CC(=O)[O-])[C@@H]5CCC(=O)[O-])C(CC(=O)[O-])=C4CCC(=O)[O-])N3.[Ni+2]
Status: approved, chemically balanced.

Enzymes curated in Swiss-Prot (9 proteins, 9 organisms):
- Methanosarcina acetivorans (strain ATCC 35395 / DSM 2834 / JCM 12185 / C2A): cbiX (Q8TJZ5; experimental; PMID:27846569)
- Methanosarcina barkeri (strain Fusaro / DSM 804): cbiX (P61816; experimental; PMID:28225763)
- Methanocaldococcus jannaschii (strain ATCC 43067 / DSM 2661 / JAL-1 / JCM 10045 / NBRC 100440) (Methanococcus jannaschii): cbiX (Q58380; by sequence model)
- Methanococcoides burtonii (strain DSM 6242 / NBRC 107633 / OCM 468 / ACE-M): cbiX (Q12X56; by sequence model)
- Methanococcus aeolicus (strain ATCC BAA-1280 / DSM 17508 / OCM 812 / Nankai-3): cbiX (A6UWT5; by sequence model)
- Methanococcus maripaludis (strain DSM 14266 / JCM 13030 / NBRC 101832 / S2 / LL): cbiX (P61819; by sequence model)
- Methanopyrus kandleri (strain AV19 / DSM 6324 / JCM 9639 / NBRC 100938): cbiX (Q8TY77; by sequence model)
- Methanosarcina mazei (strain ATCC BAA-159 / DSM 3647 / Goe1 / Go1 / JCM 11833 / OCM 88) (Methanosarcina frisia): cbiX (Q8PZH6; by sequence model)
- Methanothermobacter thermautotrophicus (strain ATCC 29096 / DSM 1053 / JCM 10044 / NBRC 100330 / Delta H) (Methanobacterium thermoautotrophicum): cbiX (O27448; by sequence model)

Literature: PMID:27846569, PMID:28225763

Enzyme classification: EC 4.99.1.11, sirohydrochlorin nickelchelatase
Cross-references: MetaCyc RXN-8059; KEGG R11626
Rhea entry RHEA:52796.
